Ortholog: 4'-phosphooxetanocin A phosphatase
KEGG ortholog K27843
Symbol: oxsA
EC: 3.1.3.112
